MNXR171103: reaction in the MetaNetX namespace

Reaction: (2E)-octenal + H(+) + NADPH = (E)-oct-2-en-1-ol + NADP(+)
Mass and charge balanced.

The same reaction in each source database:
- Rhea 58372: (E)-oct-2-en-1-ol + NADP(+) = (2E)-octenal + NADPH + H(+)
